Reaction: Behenoyl-CoA + D-Sphingosine <-> Coenzyme A + N-Behenoyl-D-sphingosine (SABIO-RK)
MetaNetX Reaction: MNXR129948

Bos taurus: sphingosine N-acyltransferase (EC 2.3.1.24). Source: Partial purification and characterization of sphingosine N-acyltransferase (ceramide synthase) from bovine liver mitochondrion-rich fraction (PMID 9655376).
  Behenoyl-CoA + D-Sphingosine => N-Behenoyl-D-sphingosine + Coenzyme A; tissue liver; rate law Michaelis-Menten; pH 7.4, 37 °C; concentration(D-Sphingosine) 0.0005 M, Vmax 4.217e-08 mol s^-1 g^-1, Km(Behenoyl-CoA) 0.000299 M, concentration(Behenoyl-CoA) 1e-05 to 0.0008 M, Vmax/Km(Behenoyl-CoA) 0.0001417 l g^-1 s^-1